A logical model


Species
- Domeless or Master of Marelle: symbol Dome; levels 0-1. Domeless (or Master Of Marelle) encodes the transmembrane receptor of the JAK/STAT pathway  (Brown et al, 2001; Chen et al, 2002). Physical interactions between DOME and OS, as well as the ability of DOME to activate HOP have been demonstrated (Chen et al, 2002).
- Hepatocyte growth factor regulated tyrosine kinase substrate: symbol Hrs; levels 0-1; fixed. HRS (Hepatocyte growth factor regulated tyrosine kinase substrate) protein associates with the protein STAM to  increase JAK/STAT pathway signalling (Mesilaty- Gross et al, 1999; Bromberg and Darnell, 2000; Lohi and  Lehto, 2001; Mizuno et al, 2003).
- Truncated Stat: symbol NStat92E; levels 0-1; fixed. STAT92E (Signal-transducer and activator of transcription protein at 92E) effects can be counteracted  by naturally occurring N-terminally truncated STAT92E protein (Yan et al, 1996; Henriksen et al, 2002).  When ectopically expressed, NSTAT92E exerts a dominant-negative effect on the expression of the  JAK/STAT target genes, such as even-skipped or trachealess (Henriksen et al, 2002; Karsten et al, 2005).
- outstretched: symbol OS; levels 0-1; fixed. Outstretched (OS) is a secreted glycoprotein of 47 kDa, released by heparin (Harrison et al, 1998).  Besides OS, two additional ligands (UPD2 and UPD3) have been identified (Castelli-Gair Hombrıa and Brown,  2002). The Drosophila JAK/STAT pathway activity is mediated exclusively by the ligands OS, UPD2 and UPD3  (Harrison et al, 1998; Zeidler et al, 1999b; Agaisse et al, 2003). os and upd2 have overlapping segmental expression patterns during mesoderm development. OS and UPD2 function in a redundant manner (Hombria et al, 2005).
- Unpaired: symbol Upd3; levels 0-1; fixed. Unpaired 3 (UPD 3) is expressed in the developing gonads (Castelli-Gair Hombría et al, 2005), the larval  lymph gland, and in circulating haemocytes following septic injury (Agaisse et al, 2003).  UPD3 is the third JAK/STAT pathway activator.
- Stat92E: levels 0-2. Signal-transducer and activator of transcription protein at 92E (STAT92E) is the transcriptional effector of the  JAK/STAT pathway. Phosphorylated STAT92E homodimers translocate to the nucleus to regulate the expression of specific target genes.  STAT92E encodes a 761 amino acid STAT and is the only known STAT protein encoded protein in Drosophila  (Hou et al, 1996; Yan et al, 1996).
- eye transformer: symbol ET; levels 0-1; fixed. Eye Transformer (ET) is a negative regulator of the JAK/STAT pathway in Drosophila.  It functions as a regulator of STAT92E phosphorylation upstream of the receptor dome.  It has putative cytokine binding motifs and could function as a receptor that captures OS, UPD2 and UPD3  ligand from DOME. It presumably inhibits DOME activation by forming a non-signalling heterodimer with dome, or by inhibiting DOME homodimer/HOP signalosome.  Et is involved in STAT92E phosphorylation and co-precipitates with DOME and HOP (Kallio et al, 2010).
- Ken Barbie or BCL6: symbol Ken; levels 0-1; fixed. Ken and Barbie (KEN) (homolog of human BCL6, for B-cell lymphoma 6) belongs to the family of BTB/POZ  domain containing transcriptional repressors and functions as a transcriptional repressor in competition  with STAT92E.  During Drosophila development, KEN is sufficient to down-regulate the expression of a subset of putative  JAK/STAT target genes (incomplete overlap between consensus sequences bound by KEN and STAT92E)  (Arbouzova et al, 2006).
- Suppressor of variegation or ZIMP: symbol Su_var; levels 0-1; fixed. PIAS proteins (protein inhibitors of activated STAT) represent another well-characterized group of pathway  suppressors (like SOCS) that bind to STATs and target them for degradation via sumoylation (Kotaja et al, 2002;  Ungureanu et al, 2003; Wormald and Hilton, 2004; Gronholm et al, 2010).  A single Drosophila PIAS gene (pias), also called su(var)2-10 (suppressor of variegation 2-10) and zimp,  has been identified. Drosophila PIAS is found in the cytoplasm and nucleus (Hari et al, 2001).
- Unpaired: symbol Upd2; levels 0-1; fixed. Unpaired 2 (UPD2) is a second pathway activator that functions redundantly to OS (Castelli-Gair Hombria et al,  2005; Gilbert et al, 2005).
- phospho-Tyr phosphatase: symbol Ptp61F; levels 0-1; fixed. Protein tyrosine phosphatase 61F (PTP61F) (homologue of human PTPB1, for phospho-Tyr phosphatase B1) acts  as a suppressor of STAT92E-dependent transcription (Baeg et al, 2005; Müller et al, 2005). PTP61F is expressed in a pattern complementary to that of OS. A nuclear spliced form of PTP61F (PTP61FC) can affect  pathway activity in vivo downstream of HOP (Muller et al, 2005). PTP61FC probably acts at the level of STAT92E.  (Zi et al, 2005).
- Signal transducing adaptor molecule: symbol Stam; levels 0-1; fixed. Signal transducing adaptor molecule (STAM) associates with Hrs (Hepatocyte growth factor regulated tyrosine  kinase substrate) protein. The resulting complex increases JAK/STAT signalling (Mesilaty- Gross et al, 1999; Bromberg and Darnell, 2000; Lohi and Lehto, 2001; Mizuno et al, 2003).
- D40- and bromo-domain-containing protein: symbol Brwd3; levels 0-1; fixed. D40- and Bromo-domain-containing protein (BRWD3) is a large protein that strongly suppresses the transcription  of stat92e (Muller et al, 2005).
- Targets: levels 0-1. Embryos mutant for HOP, STAT92E, DOME or OS exhibit characteristic segmentation and gastrulation defects.  Gap genes, pair-rule genes, and segment polarity genes are targets of JAK/STAT pathway (eve, runt,...) (Binari and Perrimon, 1994; Hou et al, 1997). tinman is also a target gene of JAK/STAT pathway (Liu et al, 2009).
- socs36E: symbol Socs36E; levels 0-1. SOCS (Suppressors of cytokine signalling) proteins act as negative regulators of the JAK/STAT pathway.  Three socs genes have been identified in the Drosophila genome (socs36e, socs44a and socs16d). Suppressor of cytokine signaling at 36E (SOCS36E) was shown to suppress the activity of both HOP and STAT92E.  socs36E gene is itself activated by STAT92E, thus forming a negative feedback loop down-regulating the pathway activity (Callus and Mathey-Prevot, 2002; Karsten et al, 2002; Rawlings et al, 2004; Baeg et al, 2005).
- suppressors of cytokine signalling: symbol Socs44A; levels 0-1; fixed. SOCS (Suppressors of Cytokine signalling) factors act as negative regulators of the JAK/STAT pathway.  Three SOCSs genes have been identified in the Drosophila genome (socs36e, socs44a and socs16d).  Although SOCS44A  (Suppressor of cytokine signaling at 44a) does not show JAK/STAT-dependent expression,  it can inhibit pathway activity (Rawlings et al, 2004).
- JAK (Hopscotch): symbol Hop; levels 0-2. The gene hopscotch (hop) encodes a  receptor-associated to JAK (Binari and Perrimon, 1994). Upon ligand binding, DOME activates HOP, which in turn, phosphorylates STAT92E dimers (Stancato et al, 1996). HOP can phosphorylate STAT92E at tyrosine residue 711, which is required for STAT92E DNA binding activity (Yan et al, 1996).

Logical rules
- Domeless or Master of Marelle: level 1 if Upd2 or OS or Upd3; otherwise 0
   inputs: outstretched (activates), Unpaired (Upd3) (activates), Unpaired (Upd2) (activates)
   PMID 11696329, PMID 12429573
- Stat92E: level 2 if Hop:2 and not (Su_var or Ptp61F or Ken or Brwd3 or Socs44A); level 1 if Hop:1 and not (Su_var or Ptp61F or Ken or Brwd3 or Socs44A); otherwise 0
   inputs: Ken Barbie or BCL6 (inhibits), Suppressor of variegation or ZIMP (inhibits), phospho-Tyr phosphatase (inhibits), D40- and bromo-domain-containing protein (inhibits), suppressors of cytokine signalling (inhibits), JAK (Hopscotch) (activates), JAK (Hopscotch) (activates)
   PMID 8608595, PMID 8608596
- Targets: level 1 if Stat92E and not NStat92E; otherwise 0
   inputs: Truncated Stat (inhibits), Stat92E (activates), Stat92E (activates)
   PMID 8314084, PMID 9066269, PMID 19217429
- socs36E: level 1 if Stat92E:2; otherwise 0
   inputs: Stat92E (activates)
   PMID 12101419, PMID 12204282, PMID 15488148, PMID 16055650
- JAK (Hopscotch): level 2 if Dome and not ET and not Socs36E and Stam and Hrs; level 1 if Dome and not ET and not Socs36E and not (Stam and Hrs); level 1 if Dome and not ET and Socs36E and Stam and Hrs; otherwise 0
   inputs: Domeless or Master of Marelle (activates), Hepatocyte growth factor regulated tyrosine kinase substrate (activates), eye transformer (inhibits), Signal transducing adaptor molecule (activates), socs36E (inhibits)
   PMID 8626752, PMID 8608596

This is JakStat__Pathway_12Jun2013 (GINsim logical model, repository sybila/biodivine-boolean-models).

Publication: PMID 9066269, PMID 11746233, PMID 21965617, PMID 11752574, PMID 12747848, PMID 12586061

In Drosophila, three secreted ligands (OS, UPD2 and UPD3) have been identified for the JAK/STAT pathway. Their binding to the receptor dome induces its homo-dimerization, enabling hop to phosphorylate specific tyrosine residues of the receptor. Consequently, STAT92E is also phosphorylated by HOP, leading to his homo-dimerization and nuclear translocation. 
In the nucleus, STAT92E binds to target DNA sequences and acts as an activator of transcription of several target genes (Hou and Perrimon, 1997). 
During Drosophila development, the JAK/STAT pathway is involved in embryonic segmentation, eye development, cell growth, haematopoiesis, and sex determination (Luo and Dearolf, 2001; Aaron et al, 2011). 
JAK/STAT signalling also plays important roles during spermatogenesis (Kiger et al, 2001) and oogenesis (Denef and Schupbach, 2003; Xi et al, 2003, Aaron et al, 2011). 
To study the dynamic of the pathway, we define a set of initial states representative of in vivo situations during JAK/STAT signalling. 
More precisely, we define a three initial states corresponding to pathway signalling (binding of OS or UPD2 or UPD3) and two initial states corresponding to pathway signalling in the presence of an inhibitor (SOCS44A or BRWD3) and one initial state corresponding to non signalling conditions (no binding of ligands).